Pathway figure: Schematic diagram
Paper: Statins induce insulin-degrading enzyme secretion from astrocytes via an autophagy-based unconventional secretory pathway. Sung Min Son, et al. Mol Neurodegener. 2015;10:56. PMC4628355, Fig. 6

Caption: Schematic diagram. Statins activate autophagy via the LKB1-AMPK-mTOR signaling pathway in astrocytes, and statin-mediated IDE secretion is mediated by an autophagy-based unconventional secretory pathway. Finally, secreted IDE can significantly decrease in extracellular Aβ levels, thus, modulation of this pathway can regulate AD progression by enhancing Aβ clearance
